tricetinidin
Homo sapiens, Comparative Toxicogenomics Database, MeSH C000629124

Effects on cell and tissue processes:
- tricetinidin inhibits the reaction [INS1 protein results in increased micronucleus organization], in Kidney, Epithelial Cells, Cell Line (PMID 30266311)
- tricetinidin inhibits the reaction [INS protein results in increased mitochondrial depolarization], in Kidney, Epithelial Cells, Cell Line (PMID 30266311)
